MNXR185209: reaction in the MetaNetX namespace

Reaction: D-ribose (MNXM1108051) = beta-D-ribofuranose (MNXM3548)
Mass and charge balanced.

The same reaction in each source database:
- ModelSEED rxn43519: D-Ribose = beta-D-Ribofuranose
